MNXR122943: reaction in the MetaNetX namespace

Reaction: a [glycerolipid]-vernolate (MNXM148749) + 2 an oxidized b-type cytochrome (MNXM726594) + H2O (WATER) = 2 a reduced b-type cytochrome (MNXM726611) + O2 (MNXM735438) + Linoleoyl-[glycerolipid] (MNXM8846)
Not balanced or not checked.
Compounds:
- a [glycerolipid]-vernolate (MNXM148749; metacycM:Glycerolipid-vernolate), C18H31O2*, charge 0, SMILES [*]C(=O)CCCCCCC/C=C\CC1OC1CCCCC
- an oxidized b-type cytochrome (MNXM726594; metacycM:Cytochromes-B-Oxidized), C34H30FeN4O4*, charge -1, SMILES [*][Fe-]123N4C5=CC6=[N+]1C(=CC1=C(C=C)C(C)=C(C=C7C(C)=C(CCC(=O)[O-])C(=[N+]72)C=C4C(CCC(=O)[O-])=C5C)N13)C(C)=C6C=C
- H2O (WATER; mnx:WATER), H2O, charge 0, SMILES [H]O[H]
- a reduced b-type cytochrome (MNXM726611; metacycM:Cytochromes-B-Reduced), C34H30FeN4O4*, charge -2, SMILES [*][Fe-2]123N4C5=CC6=[N+]1C(=CC1=C(C=C)C(C)=C(C=C7C(C)=C(CCC(=O)[O-])C(=[N+]72)C=C4C(CCC(=O)[O-])=C5C)N13)C(C)=C6C=C
- O2 (MNXM735438; chebi:15379), O2, charge 0, SMILES O=O
- Linoleoyl-[glycerolipid] (MNXM8846; keggC:C21529), C18H31O*, charge 0, SMILES [*]C(=O)CCCCCCC/C=C\C/C=C\CCCCC
EC numbers: 1.14.18

The same reaction in each source database:
- MetaCyc RXN-9703: a [glycerolipid]-linoleate + 2 a ferrocytochrome b5 + dioxygen + 2 H+ => a [glycerolipid]-vernolate + 2 a ferricytochrome b5 + H2O
